MNXR104834: L-allo-Threonine Aldolase

Reaction: L-allo-threonine (MNXM2125) = glycine (MNXM29) + acetaldehyde (MNXM75)
Mass and charge balanced.
EC numbers: 2.1.2.1 (glycine hydroxymethyltransferase); 4.1.2.48 (low-specificity L-threonine aldolase); 4.1.2.49 (L-allo-threonine aldolase); 4.1.2.5 (L-threonine aldolase)

The same reaction in each source database:
- BiGG THRA2 (L-allo-Threonine Aldolase): Acetaldehyde + Glycine = L-Allo-threonine
- KEGG R06171 (L-allo-threonine acetaldehyde-lyase (glycine-forming)): L-Allothreonine <=> Glycine + Acetaldehyde
- MetaCyc LTAA-RXN: L-allo-threonine <=> glycine + acetaldehyde
- Rhea 26209: L-allo-threonine = acetaldehyde + glycine
- SABIO-RK 5754: L-allo-Threonine = Glycine + Acetaldehyde
- ModelSEED rxn04142 (L-Allothreonine acetaldehyde-lyase; L-allo-Threonine Aldolase; L-allo-threonine acetaldehyde-lyase (glycine-forming); L-allo-threonine aldolase; R06171): L-Allothreonine = Glycine + Acetaldehyde
- ModelSEED rxn38981 (RXN0-5234.m.chlamyexp.L-ALLO-THREONINE; L-Allothreonine acetaldehyde-lyase; L-allo-Threonine Aldolase; L-allo-threonine acetaldehyde-lyase (glycine-forming); L-allo-threonine aldolase): L-Allothreonine = Glycine + Acetaldehyde
